Organism: Homo sapiens
Modification: phosphorylation

Substrates and sites (the sources may list a subunit or partner of the modifying enzyme):
- [this protein]: Tyr616 [HPRD, KEA, SIGNOR, phosphoELM; PMID 10498895]; Tyr839 [HPRD, KEA, SIGNOR, phosphoELM; PMID 10498895]

Enzyme: EPHA8
Protein name: Ephrin type-A receptor 8